Curated chemical-gene interactions, Comparative Toxicogenomics Database
Organism: Danio rerio

The compound results in increased expression of mRNA:
- hsp70.3, mmp13a.1 (PMID 22982570)

The compound results in decreased expression of mRNA:
- uchl1 (PMID 22982570)

Interactions in context:
- the compound binds to and affects the activity of GABRA1 protein (PMID 17496723)

Compound: Pentobarbital (MeSH D010424)
